3-deoxy-D-manno-octulosonate biosynthesis in Rhodopseudomonas palustris (strain HaA2)

Class: Carbohydrate biosynthesis

Sub-pathway: 3-deoxy-D-manno-octulosonate from D-ribulose 5-phosphate
Step 2 of 3: 2-dehydro-3-deoxyphosphooctonate aldolase, gene kdsA (RPB_2784), UniProt Q2IWC4, EC 2.5.1.55
  D-arabinose 5-phosphate + phosphoenolpyruvate + H2O = 3-deoxy-alpha-D-manno-2-octulosonate-8-phosphate + phosphate [RHEA:14053]
  Location: Cytoplasm
  Evidence for the pathway: by sequence model
